Pathway: L-isoleucine biosynthesis
Organism: Shewanella sp. (strain MR-4)

Class: Amino-acid biosynthesis

Sub-pathway: L-isoleucine from 2-oxobutanoate
Step 3 of 4: Dihydroxy-acid dehydratase, gene ilvD (Shewmr4_0364), UniProt Q0HNC3, EC 4.2.1.9
  (2R)-2,3-dihydroxy-3-methylbutanoate => 3-methyl-2-oxobutanoate + H2O [RHEA:24809]
  (2R,3R)-2,3-dihydroxy-3-methylpentanoate => (S)-3-methyl-2-oxopentanoate + H2O [RHEA:27694]
  Cofactors: [2Fe-2S] cluster, Mg(2+)
  Function: Functions in the biosynthesis of branched-chain amino acids. Catalyzes the dehydration of (2R,3R)-2,3-dihydroxy-3-methylpentanoate (2,3-dihydroxy-3-methylvalerate) into 2-oxo-3-methylpentanoate (2-oxo-3-methylvalerate) and of (2R)-2,3-dihydroxy-3-methylbutanoate (2,3-dihydroxyisovalerate) into 2-oxo-3-methylbutanoate (2-oxoisovalerate), the penultimate precursor to L-isoleucine and L-valine, respectively.
  Evidence for the pathway: by sequence model
